SNORD114-17 (Homo sapiens): relations recorded in Comparative Toxicogenomics Database

SNORD114-17 is affected by benzo[a]pyrene [PMID 27901495]; methylisothiazolinone [PMID 31629900].